Enzyme: Transferred to 1.1.1.303 and 1.1.1.304
EC 1.1.1.5
Class: Oxidoreductases > Acting on the CH-OH group of donors > With NAD+ or NADP+ as acceptor

## Comment
* Transferred entry: acetoin dehydrogenase. Now EC 1.1.1.303, diacetyl reductase [(R)-acetoin forming] and EC 1.1.1.304, diacetyl reductase [(S)-acetoin forming]

## History
* EC 1.1.1.5 created 1961, modified 1976, deleted 2010
